B9d2 (MGI:MGI:2387643)
GO-CAM causal activity model. Organism: Mus musculus.

Annotated activities:
- B9d2 has protein binding; input Mks1 [physical interaction: PMID 22179047]
- B9d2 has protein binding; input Tmem17 [physical interaction: PMID 22179047]
- B9d2 has protein binding; input Tctn2 [physical interaction: PMID 22179047]
- B9d2 has protein binding; input B9d1 [physical interaction: PMID 22179047]
- B9d2 has protein binding; input Tctn1 [physical interaction: PMID 22179047]
- B9d2 has protein binding; input Cc2d2a [physical interaction: PMID 22179047]
- B9d2 has protein binding; input Tmem231 [physical interaction: PMID 22179047]
- B9d2 has protein binding; input Ahi1 [physical interaction: PMID 22179047]
Other statements:
- B9d2 (located in membrane) [direct assay: PMID 22179047]
- B9d2 (part of MKS complex) [direct assay: PMID 22179047]